Germ cell migration enabled by mir202 Drer
GO-CAM causal activity model. Organism: Danio rerio.
Gene products: mir202

Activities:
1. activity of mir202 [mutant phenotype: PMID 31742346]
   is causally upstream of or within primordial germ cell migration [mutant phenotype: PMID 31742346]